Reaction: NADH + Phellandral = (-)-cis-carveol + NAD(+)
Not balanced or not checked.
Compounds:
- NADH (MNXM10; chebi:57945), C21H27N7O14P2, charge -2, SMILES NC(=O)C1=CN([C@@H]2O[C@H](COP(=O)([O-])OP(=O)([O-])OC[C@H]3O[C@@H](N4C=NC5=C4N=CN=C5N)[C@H](O)[C@@H]3O)[C@@H](O)[C@H]2O)C=CC1
- Phellandral (MNXM74856; chebi:167401), C10H16O, charge 0, SMILES CC(C)C1CC=C(C=O)CC1
- (-)-cis-carveol (MNXM6487; chebi:227), C10H16O, charge 0, SMILES C=C(C)[C@@H]1CC=C(C)[C@H](O)C1
- NAD(+) (MNXM8; chebi:57540), C21H26N7O14P2, charge -1, SMILES NC(=O)C1=CC=C[N+]([C@@H]2O[C@H](COP(=O)([O-])OP(=O)([O-])OC[C@H]3O[C@@H](N4C=NC5=C4N=CN=C5N)[C@H](O)[C@@H]3O)[C@@H](O)[C@H]2O)=C1

The same reaction in each source database:
- ModelSEED: NAD + H+ + (4R,6R)-cis-Carveol = NADH + 4-isopropylcyclohexenecarbaldehyde

Names: alcohol dehydrogenase [NAD(P)+]; ALCOHOL-DEHYDROGENASE-NADP+-RXN.c.metaexp.CPD-10050_CPD-12467_NAD_NADH; alcohol dehydrogenase [NAD(P)]; alcohol:NAD(P)+ oxidoreductase; aldehyde reductase (NADPH/NADH); retinal reductase; alcohol dehydrogenase [NAD(P)(+)]
EC numbers: 1.1.1.71 (alcohol dehydrogenase [NAD(P)(+)])
Source identifiers: ModelSEED rxn35833
MetaNetX MNXR181169
